Thyroperoxidase, Inhibition
Key event 279, AOP-Wiki

Level of organisation: Molecular
Cell type: thyroid follicular cell
Organ: thyroid follicle
Component: process iodide peroxidase activity (GO:0004447), object thyroid peroxidase (PR:000016584), action decreased
Downstream events: Thyroid hormone synthesis, Decreased; Thyroxine (T4) in serum, Decreased
Taxa (evidence): rat (high), humans (high), pigs (high), Xenopus laevis (high), chicken (high), zebrafish (high), fathead minnow (high), mouse, Amphibia (moderate), fish (high), mammals (high)
Life stages: All life stages (high)
Sex: Female (high), Male (high)

Part of:
- Inhibition of Thyroperoxidase and Subsequent Adverse Neurodevelopmental Outcomes in Mammals (AOP 42, as molecular initiating event)
- Inhibition of thyroid peroxidase leading to follicular cell adenomas and carcinomas (in rat and mouse) (AOP 119, as molecular initiating event)
- Thyroperoxidase inhibition leading to increased mortality via reduced anterior swim bladder inflation (AOP 159, as molecular initiating event)
- Thyroperoxidase inhibition leading to altered amphibian metamorphosis (AOP 175, as molecular initiating event)
- Inhibition of thyroid peroxidase leading to impaired fertility in fish (AOP 271, as molecular initiating event)
- Thyroperoxidase inhibition leading to altered visual function via altered retinal layer structure (AOP 363, as molecular initiating event)
- Thyroperoxidase inhibition leading to altered visual function via decreased eye size (AOP 364, as molecular initiating event)
- Thyroperoxidase inhibition leading to altered visual function via altered photoreceptor patterning (AOP 365, as molecular initiating event)
- Thyroid peroxidase (TPO) inhibition leads to periventricular heterotopia formation in the developing rat brain (AOP 402, as molecular initiating event)
- Thyroid Peroxidase Inhibition Leading to Reduced, Swimming Performance via Hypomyelination (AOP 605, as molecular initiating event)

How it works:
Thyroperoxidase (TPO) is a heme-containing apical membrane protein within the follicular lumen of thyrocytes that acts as the enzymatic catalyst for thyroid hormone (TH) synthesis. TPO catalyzes several reactions in the thyroid gland, including: the oxidation of iodide; nonspecific iodination of tyrosyl residues of thyroglobulin (Tg); and the coupling of iodotyrosyls to produce Tg-bound monoiodotyrosine (MIT) and diiodotyrosine (DIT) (Divi et al., 1997; Kessler et al., 2008; Ruf et al., 2006; Taurog et al., 1996). The outcome of TPO inhibition is decreased synthesis of thyroxine (T4) and triiodothyronine (T3), a decrease in release of these hormones from the gland into circulation, and unless compensated, a consequent decrease in systemic concentrations of T4, and possibly T3. The primary product of TPO-catalyzed TH synthesis is T4 (Taurog et al., 1996; Zoeller et al., 2007) that would be peripherally or centrally deiodinated to T3.
It is important to note that TPO is a complex enzyme that has two catalytic cycles and is capable of iodinating multiple species (Divi et al., 1997). Alterations in all of these events are not covered by some of the commonly used assays that measure “TPO inhibition” (e.g., guaiacol and AmplexUltraRed, see below). Ususally just the first step of this series of events is covered by assays that measure TPO inhibition. Therefore, in the context of this AOP we are using TPO inhibition not in the classical sense, but instead to refer to the empirical data derived from the assays commonly used to investigate environmental chemicals. Therefore, in the context of this AOP we are using TPO inhibition not in the classical sense, but instead to refer to the empirical data derived from the assays commonly used to investigate environmental chemicals.
Figure 1 illustrates the enzymatic and nonenzymatic reactions mediated by TPO that result in the synthesis of thyroxine (T4) .
Inhibition of TPO can be reversible, with transient interaction between the enzyme and the chemical, or irreversible, whereby suicide substrates permanently inactivate the enzyme. Reversible and irreversible (isoflavones such as genistein) TPO inhibition may be determined by the chemical structure, may be concentration dependent, or may be influenced by other conditions, including the availability of iodine (Doerge and Chang, 2002).
The ontogeny of TPO has been determined using both direct and indirect evidence in mammals. Available evidence suggests the 11th to 12th fetal week as the beginning of functional TPO in humans. In rodents, TPO function begins late in the second fetal week, with the first evidence of T4 secretion on gestational day 17 (Remy et al., 1980). Thyroid-specific genes appear in the thyroid gland according to a specific temporal pattern; thyroglobulin (Tg), TPO (Tpo), and TSH receptor (Tshr) genes are expressed by gestational day 14 in rats, and the sodium iodide symporter, NIS (Nis), is expressed by gestational day 16 in rats. Maturation to adult function is thought to occur within a few weeks after parturition in rats and mice, and within the first few months in neonatal humans (Santisteban and Bernal, 2005). Tg is first detected in human fetuses starting at 5th week of gestation and rises throughout gestation (Thorpe-Beeston et al., 1992), but iodine trapping and T4 production does not occur until around 10-12 weeks. Also, the dimerization of Tg, a characteristic of adult TH storage, is not found until much later in human gestation (Pintar, 2000). In rats, Tg immunoreactivity does not appear until day 15 of gestation (Fukiishi et al., 1982; Brown et al., 2000). The vast majority of research and knowledge on Tg is from mammals, although genomic orthologs are known for a variety of other species (Holzer et al., 2016). It is important to note that prior to the onset of fetal thyroid function, THs are still required by the developing fetus which until that time relies solely on maternal sources. Chemical-induced TPO inhibition can affect synthesis in the maternal gland and in the fetal gland.
The components of the TH system responsible for TH synthesis are highly conserved across vertebrates. In fish and amphibians TPO and NIS inhibition result in an expected decrease of TH synthesis (Hornung et al., 2010; Tietge et al., 2013; Nelson et al., 2016; Stinckens et al., 2016; Stinckens et al., 2020) like in mammals. Although the TH system is highly conserved across vertebrates, there are some taxon-specific considerations.
Zebrafish and fathead minnows are oviparous fish species in which maternal THs are transferred to the eggs and regulate early embryonic developmental processes during external (versus intra-uterine in mammals) development (Power et al., 2001; Campinho et al., 2014; Ruuskanen and Hsu, 2018) until embryonic TH synthesis is initiated. Maternal transfer of THs to the eggs has been demonstrated in zebrafish (Walpita et al., 2007; Chang et al., 2012) and fathead minnows (Crane et al., 2004; Nelson et al., 2016).
Inhibition of TPO can only occur after activation of embryonic TH synthesis mediated by TPO. Endogenous transcription profiles of thyroid-related genes in zebrafish and fathead minnow showed that mRNA coding for TPO is maternally transferred in relatively high amounts with subsequent mRNA degradation followed by initiation of embryonic transcription around hatching (Vergauwen et al., 2018).

How it is measured or detected:
There are no approved OECD or EPA guideline study protocols for measurement of TPO inhibition. However, there is an OECD scoping document on identification of chemicals that modulate TH signaling that provides details on a TPO assay (OECD, 2017).
From the early 1960's, microsomal fractions prepared from porcine thyroid glands and isolated porcine follicles were used as a source of TPO for inhibition experiments (Taurog, 2005). Microsomes from human goiter samples (Vickers et al., 2012) and rat thyroid glands (Paul et al., 2013; 2014; Paul-Friedman et al., 2016) have also been used as a source of TPO.
TPO activity has been measured for decades via indirect assessment by kinetic measurement of the oxidation of guaiacol (Chang & Doerge 2000; Hornung et al., 2010; Schmutzler et al., 2007). This method is a low-throughput assay due to the very rapid kinetics of the guaiacol oxidation reaction. More recently, higher-throughput methods using commercial fluorescent and luminescent substrates with rodent, porcine, and human microsomal TPO have been developed (Vickers et al., 2012; Paul et al., 2013; 2014; Kaczur et al., 1997). This assay substitutes a pre-fluorescent substrate (Amplex UltraRed) for guaiacol, that when incubated with a source of peroxidase and excess hydrogen peroxidase, results in a stable fluorescent product proportional to TPO activity (Vickers et al., 2012). The stability of the fluorescent reaction product allows this assay to be used in a higher throughput format (Paul-Friedman et al., 2016). This approach is appropriate for high-throughput screening but does not elucidate the specific mechanism by which a chemical may inhibit TPO (Paul-Friedman et al., 2016), and as with most in vitro assays, is subject to various sources of assay interference (Thorne et al., 2010). Recombinant sources of TPO have also been used (e.g. Schmutzler et al., 2007; Dong et al., 2020)
HPLC has been used to measure the activity of TPO via formation of the precursors monoiodotyrosine (MIT), diiodotyrosine (DIT), and both T3 and T4, in a reaction mixture containing TPO, or a surrogate enzyme such as lactoperoxidase (Divi & Doerge 1994). The tools and reagents for this method are all available. However, HPLC or other analytical chemistry techniques make this a low throughput assay, depending on the level of automation. A primary advantage of this in vitro method is that it directly informs hypotheses regarding the specific mechanism by which a chemical may impact TH synthesis in vitro.
In fish, increases of TPO mRNA levels are often used as indirect evidence of TPO inhibition in in vivoexperiments (Baumann et al., 2016; Nelson et al., 2016; Wang et al., 2020).

Taxonomic applicability:
Taxonomic:
This KE is plausibly applicable across vertebrates. TPO inhibition is a MIE conserved across taxa, with supporting data from experimental models and human clinical testing. This conservation is likely a function of the high degree of protein sequence similarity in the catalytic domain of mammalian peroxidases (Taurog, 1999). Ample data available for human, rat, and porcine TPO inhibition demonstrate qualitative concordance across these species (Schmultzer et al., 2007; Paul et al., 2013; Hornung et al., 2010). A comparison of rat TPO and pig TPO, bovine lactoperoxidase, and human TPO inhibition by genistein demonstrated good qualitative and quantitative (40–66%) inhibition across species, as indicated by quantification of monoiodotyrosine (MIT) and diiodotyrosine (DIT) production (Doerge and Chang, 2002). Ealey et al. (1984) demonstrated peroxidase activity in guinea pig thyroid tissue using 3,3'-diaminobenzidine tetrahydrochloride (DAB) as a substrate that is oxidized by the peroxidase to form a brown insoluble reaction product. Formation of this reaction product was inhibited by 3-amino-1,2,4-triazole and the TPO inhibitor, methimazole (MMI). A comparative analysis of this action of MMI between rat- and human-derived TPO indicates concordance of qualitative response. Data also suggest an increased quantitative sensitivity to MMI in rats compared to humans (Vickers et al., 2012). Paul et al. (2013) tested 12 chemicals using the guaiacol assay using both porcine and rat thyroid microsomes. The authors concluded that there was an excellent qualitative concordance between rat and porcine TPO inhibition, as all chemicals that inhibited TPO in porcine thyroid microsomes also inhibited TPO in rat thyroid microsomes when tested within the same concentration range. In addition, these authors noted a qualitative concordance that ranged from 1.5 to 50-fold differences estimated by relative potency. Similarly, Takayama et al. (1986) found a very large species difference in potency for sulfamonomethoxine between cynomologus monkeys and rats.
According to the evaluation of the empirical taxonomic domain of applicability (tDOA) of an adverse outcome pathway network for thyroid hormone system disruption (THSD) by Haigis et al., 2023, the level of confidence for a linkage between TPO inhibition and reduced thyroid hormone (TH) levels was considered high for mammals and fish (Dong et al., 2020, Fang et al., 2022, Hassan et al., 2020, Hornung et al., 2015, Jomaa et al., 2015, Nelson et al., 2016, O’Shaughnessy et al., 2018, Paul et al., 2013, Raldua and Babin, 2009, Ramhøj et al., 2021, 2022, Schmutzler et al., 2007, Stinckens et al., 2016, 2020, Thienpont et al., 2011, Tietge et al., 2013, Vickers et al., 2012, Wu et al., 2016) and moderate for amphibians (Haselman et al., 2020, Tietge et al., 2010, 2013). This was supported by structural protein conservation analysis by Lalone et al., 2018 and Haigis et al., 2023. Structural protein conservation of mammalian, fish, amphibian, reptilian and avian TPO was found compared to the human (Homo sapiens) protein target using the U.S. Environmental Protection Agency’s Sequence Alignment to Predict Across Species Susceptibility (SeqAPASS v6.0; seqapass.epa.gov/seqapass/) tool, while acknowledging the potential existence of interspecies differences in conservation. No empirical evidence linking TPO inhibition to THSD was found for reptiles and birds.
Life stage:
Applicability to certain life stages may depend on the species and their dependence on maternally transferred THs during the earliest phases of development. The earliest life stages of teleost fish rely on maternally transferred THs to regulate certain developmental processes until embryonic TH synthesis is active (Power et al., 2001). As a result, TPO inhibition is not expected to decrease TH synthesis during these earliest stages of development. Evidence supporting this hypothesis is obtained from a zebrafish TPO knockout line. In homozygous individuals TPO is inhibited from the embryonic developmental stage onwards, resulting in an abolished T4 production in thyroid follicles with phenotypical abnormalities such as reduced swim bladder inflation and growth retardation appearing at 20 dpf but not before 10 dpf (Fang et al., 2022). In zebrafish, Opitz et al. (2011) showed the formation of a first thyroid follicle at 55 hours post fertilization (hpf), Chang et al. (2012) showed a first significant TH increase at 120 hpf and Walter et al. (2019) showed clear TH production already at 72 hpf and not at 24 hpf but did not analyse time points between 24 and 72 hpf. In fathead minnows, a significant increase of whole body TH levels was already observed between 1 and 2 dpf, which corresponds to the appearance of the thyroid anlage at 35 hpf prior to the first observation of thyroid follicles at 58 hpf (Wabuke-Bunoti and Firling, 1983). It is still uncertain when exactly embryonic TH synthesis is activated and how this determines sensitivity to TPO inhibition.
Sex:
This KE is plausibly applicable to both sexes. The molecular components responsible for TH synthesis, including TPO, are identical in both sexes. Therefore inhibition of TPO is not expected to be sex-specific.

References:
Baumann L, Ros A, Rehberger K, Neuhauss SCF, Segner H. 2016. Thyroid disruption in zebrafish (danio rerio) larvae: Different molecular response patterns lead to impaired eye development and visual functions. Aquatic Toxicology. 172:44-55.
Brown RS, Shalhoub V, Coulter S, Alex S, Joris I, De Vito W, Lian J, Stein GS. Developmental regulation of thyrotropin receptor gene expression in the fetal and neonatal rat thyroid: relation to thyroid morphology and to thyroid-specific gene expression. Endocrinology. 2000 Jan;141(1):340-5.
Brucker-Davis F. 1998. Effects of environmental synthetic chemicals on thyroid function. Thyroid 8:827-856.
Campinho MA, Saraiva J, Florindo C, Power DM. 2014. Maternal thyroid hormones are essential for neural development in zebrafish. Molecular Endocrinology. 28(7):1136-1149.
Chang, H. C. and D. R. Doerge (2000) Dietary genistein inactivates rat thyroid peroxidase in vivo without an apparent hypothyroid effect. Toxicol Appl Pharmacol. 168:244-252.
Chang J, Wang M, Gui W, Zhao Y, Yu L, Zhu G. 2012. Changes in thyroid hormone levels during zebrafish development. Zoological Science. 29(3):181-184.
Crane HM, Pickford DB, Hutchinson TH, Brown JA. 2004. Developmental changes of thyroid hormones in the fathead minnow, pimephales promelas. General and Comparative Endocrinology. 139(1):55-60.
Divi, R. L., & Doerge, D. R. (1994). Mechanism-based inactivation of lactoperoxidase and thyroid peroxidase by resorcinol derivatives. Biochemistry 33(32), 9668–9674.
Divi, R. L., Chang, H. C., & Doerge, D. R. (1997). Anti-Thyroid Isoflavones from Soybean. Biochem. Pharmacol. 54(10), 1087–1096.
Doerge DR, Chang HC. Inactivation of thyroid peroxidase by soy isoflavones, in vitro and in vivo. J Chromatogr B Analy Technol Biomed Life Sci. 2002 Sep 25;777(1-2):269-79.
Dong, H.Y., Godlewska, M., Wade, M.G., 2020. A rapid assay of human thyroid peroxidase activity. Toxicology in Vitro 62
Ealey PA, Henderson B, Loveridge N.A quantitative study of peroxidase activity in unfixed tissue sections of the guinea-pig thyroid gland. Histochem J. 1984 Feb;16(2):111-22.
Fang, Y., Wan, J. P., Zhang, R. J., Sun, F., Yang, L., Zhao, S. X., Dong, M., & Song, H. D. (2022). Tpo knockout in zebrafish partially recapitulates clinical manifestations of congenital hypothyroidism and reveals the involvement of TH in proper development of glucose homeostasis. General and Comparative Endocrinology, 323–324. https://doi.org/10.1016/j.ygcen.2022.114033
Fukiishi Y, Harauchi T, Yoshizaki T, Hasegawa Y, Eguchi Y. Ontogeny of thyroid peroxidase activity in perinatal rats. Acta Endocrinol (Copenh). 1982 101(3):397-402.
Haigis A-C., Vergauwen L., LaLone C.A., Villeneuve D.L., O'Brien J.M., Knapen D. (2023). Cross-species applicability of an adverse outcome pathway network for thyroid hormone system disruption. Toxicol Sci. 195, 1-27.
Haselman, J. T., Olker, J. H., Kosian, P. A., Korte, J. J., Swintek, J. A., Denny, J. S., Nichols, J. W., Tietge, J. E., Hornung, M. W., and Degitz, S. J. (2020). Targeted pathway-based in vivo testing using thyroperoxidase inhibition to evaluate plasma thyroxine as a surrogate metric of metamorphic success in model amphibian Xenopus laevis. Toxicol. Sci. 175, 236–250
Hassan, I., El-Masri, H., Ford, J., Brennan, A., Handa, S., Paul Friedman, K., and Gilbert, M. E. (2020). Extrapolating in vitro screening assay data for thyroperoxidase inhibition to predict serum thyroid hormones in the rat. Toxicol. Sci. 173, 280–292.
Holzer G, Morishita Y, Fini JB, Lorin T, Gillet B, Hughes S, Tohmé M, Deléage G, Demeneix B, Arvan P, Laudet V. Thyroglobulin Represents a Novel Molecular Architecture of Vertebrates. J Biol Chem. 2016 Jun 16.
Hornung, M. W., Degitz, S. J., Korte, L. M., Olson, J. M., Kosian, P. a, Linnum, A. L., & Tietge, J. E. (2010). Inhibition of thyroid hormone release from cultured amphibian thyroid glands by methimazole, 6-propylthiouracil, and perchlorate. Toxicol Sci 118(1), 42–51.
Hornung, M. W., Kosian, P. A., Haselman, J. T., Korte, J. J., Challis, K., Macherla, C., Nevalainen, E., and Degitz, S. J. (2015). In vitro, ex vivo, and in vivo determination of thyroid hormone modulating activity of benzothiazoles. Toxicol. Sci. 146, 254–264.
Hurley PM. 1998. Mode of carcinogenic action of pesticides inducing thyroid follicular cell tumors in rodents. Environ Health Perspect 106:437-445.
Jomaa, B., De Haan, L. H. J., Peijnenburg, A. A. C. M., Bovee, T. F. H., Aarts, J. M. M. J. G., and Rietjens, I. M. C. M. (2015). Simple and rapid in vitro assay for detecting human thyroid peroxidase disruption. Altex 32, 191–200.
Kaczur, V., Vereb, G., Molnár, I., Krajczár, G., Kiss, E., Farid, N. R., & Balázs, C. (1997). Effect of anti-thyroid peroxidase (TPO) antibodies on TPO activity measured by chemiluminescence assay. Clin. Chem 43(8 Pt 1), 1392–6.
Kessler, J., Obinger, C., Eales, G., 2008. Factors influencing the study of peroxidase- generated iodine species and implications for thyroglobulin synthesis. Thyroid 18, 769–774.
Lalone, C. A., Villeneuve, D. L., Doering, J. A., Blackwell, B. R., Transue, T. R., Simmons, C. W., Swintek, J., Degitz, S. J., Williams, A. J., and Ankley, G. T. (2018). Evidence for cross species extrapolation of mammalian-based high-throughput screening assay results. Environ. Sci. Technol. 52, 13960–13971.
Nelson K, Schroeder A, Ankley G, Blackwell B, Blanksma C, Degitz S, Flynn K, Jensen K, Johnson R, Kahl M et al. 2016. Impaired anterior swim bladder inflation following exposure to the thyroid peroxidase inhibitor 2-mercaptobenzothiazole part i: Fathead minnow. Aquatic Toxicology. 173:192-203.
OECD (2017) New Scoping Document on in vitro and ex vivo Assays for the Identification of Modulators of Thyroid Hormone Signalling. Series on Testing and Assessment. No. 207. ISSN: 20777876 (online) http://dx.doi.org/10.1787/20777876
Opitz R, Maquet E, Zoenen M, Dadhich R, Costagliola S. 2011. Tsh receptor function is required for normal thyroid differentiation in zebrafish. Molecular Endocrinology. 25(9):1579-1599.
O’Shaughnessy, K. L., Kosian, P. A., Ford, J. L., Oshiro, W. M., Degitz, S. J., and Gilbert, M. E. (2018). Developmental thyroid hormone insufficiency induces a cortical brain malformation and learning impairments: A cross-fostering study. Toxicol. Sci. 163, 101–115.
Paul KB, Hedge JM, Macherla C, Filer DL, Burgess E, Simmons SO, Crofton KM, Hornung MW. Cross-species analysis of thyroperoxidase inhibition by xenobiotics demonstrates conservation of response between pig and rat. Toxicology. 2013. 312:97-107
Paul, K.B., Hedge, J.M., Rotroff, D.M., Hornung, M.W., Crofton, K.M., Simmons, S.O. 2014. Development of a thyroperoxidase inhibition assay for high-throughput screening. Chem. Res. Toxicol. 27(3), 387-399.
Paul-Friedman K, Watt ED, Hornung MW, Hedge JM, Judson RS, Crofton KM, Houck KA, Simmons SO. 2016. Tiered High-Throughput Screening Approach to Identify Thyroperoxidase Inhibitors Within the ToxCast Phase I and II Chemical Libraries. Toxicol Sci. 151:160-80.
Pintar, J.E. (2000) Normal development of the hypothalamic-pituitary-thyroid axis. In. Werner & Ingbar’s The Thyroid. (8th ed), Braverman. L.E. and Utiger, R.D. (eds) Lippincott Williams and Wilkins, Philadelphia.
Power DM, Llewellyn L, Faustino M, Nowell MA, Bjornsson BT, Einarsdottir IE, Canario AV, Sweeney GE. 2001. Thyroid hormones in growth and development of fish. Comp Biochem Physiol C Toxicol Pharmacol. 130(4):447-459.
Raldua, D., and Babin, P. J. (2009). Simple, rapid zebrafish larva bioassay for assessing the potential of chemical pollutants and drugs to disrupt thyroid gland function. Environ. Sci. Technol. 43, 6844–6850.
Ramhøj, L., Frädrich, C., Svingen, T., Scholze, M., Wirth, E. K., Rijntjes, E., Köhrle, J., Kortenkamp, A., and Axelstad, M. (2021). Testing for heterotopia formation in rats after developmental exposure to selected in vitro inhibitors of thyroperoxidase. Environ. Pollut. 283, 117135.
Ramhøj, L., Svingen, T., Frädrich, C., Rijntjes, E., Wirth, E. K., Pedersen, K., Köhrle, J., and Axelstad, M. (2022). Perinatal exposure to the thyroperoxidase inhibitors methimazole and amitrole perturbs thyroid hormone system signaling and alters motor activity in rat offspring. Toxicol. Lett. 354, 44–55.
Remy L, Michel-Bechet M, Athouel-Haon AM, Magre S. Critical study of endogenous peroxidase activity: its role in the morphofunctional setting of the thyroid follicle in the rat fetus. Acta Histochem. 1980;67(2):159-72.
Ruf, J., & Carayon, P. (2006). Structural and functional aspects of thyroid peroxidase. Archives of Biochemistry and Biophysics, 445(2), 269–77.
Ruuskanen S, Hsu BY. 2018. Maternal thyroid hormones: An unexplored mechanism underlying maternal effects in an ecological framework. Physiological and Biochemical Zoology. 91(3):904-916.
Santisteban P, Bernal J. Thyroid development and effect on the nervous system. Rev Endocr Metab Disord. 2005 Aug;6(3):217-28.
Schmutzler, C., Bacinski, A., Gotthardt, I., Huhne, K., Ambrugger, P., Klammer, H., Schlecht, C., Hoang-Vu, C., Gruters, A., Wuttke, W., Jarry, H., Kohrle, J., 2007a. The ultraviolet filter benzophenone 2 interferes with the thyroid hormone axis in rats and is a potent in vitro inhibitor of human recombinant thyroid peroxidase. Endocrinology 148, 2835–2844.
Stinckens E, Vergauwen L, Blackwell BR, Anldey GT, Villeneuve DL, Knapen D. 2020. Effect of thyroperoxidase and deiodinase inhibition on anterior swim bladder inflation in the zebrafish. Environmental Science & Technology. 54(10):6213-6223.
Stinckens E, Vergauwen L, Schroeder A, Maho W, Blackwell B, Witters H, Blust R, Ankley G, Covaci A, Villeneuve D et al. 2016. Impaired anterior swim bladder inflation following exposure to the thyroid peroxidase inhibitor 2-mercaptobenzothiazole part ii: Zebrafish. Aquatic Toxicology. 173:204-217.
Taurog A. 2005. Hormone synthesis. In: Werner and Ingbar’s The Thyroid: A Fundamental and Clinical Text (Braverman LE, Utiger RD, eds). Philadelphia:Lippincott, Williams and Wilkins, 47–81
Taurog, a, Dorris, M. L., & Doerge, D. R. (1996). Mechanism of simultaneous iodination and coupling catalyzed by thyroid peroxidase. Archives of Biochemistry and Biophysics, Taurog A. Molecular evolution of thyroid peroxidase. Biochimie. 1999 May;81(5):557-62
Takayama S, Aihara K, Onodera T, Akimoto T. Antithyroid effects of propylthiouracil and sulfamonomethoxine in rats and monkeys. Toxicol Appl Pharmacol. 1986 Feb;82(2):191-9.
Thienpont, B., Tingaud-Sequeira, A., Prats, E., Barata, C., Babin, P. J., and Raldùa, D. (2011). Zebrafish eleutheroembryos provide a suitable vertebrate model for screening chemicals that impair thyroid hormone synthesis. Environ. Sci. Technol. 45, 7525–7532.
Thorne N, Auld DS, Inglese J. Apparent activity in high-throughput screening: origins of compound-dependent assay interference. Curr Opin Chem Biol. 2010 Jun;14(3):315-24.
Thorpe-Beeston JG, Nicolaides KH, McGregor AM. Fetal thyroid function. Thyroid. 1992 Fall;2(3):207-17. Review.
Tietge, J. E., Butterworth, B. C., Haselman, J. T., Holcombe, G. W., Hornung, M. W., Korte, J. J., Kosian, P. A., Wolfe, M., and Degitz, S. J. (2010). Early temporal effects of three thyroid hormone synthesis inhibitors in Xenopus laevis. Aquat. Toxicol. 98, 44–50.
Tietge JE, Degitz SJ, Haselman JT, Butterworth BC, Korte JJ, Kosian PA, Lindberg-Livingston AJ, Burgess EM, Blackshear PE, Hornung MW. 2013. Inhibition of the thyroid hormone pathway in xenopus laevis by 2-mercaptobenzothiazole. Aquatic Toxicology. 126:128-136.
Vergauwen L, Cavallin JE, Ankley GT, Bars C, Gabriels IJ, Michiels EDG, Fitzpatrick KR, Periz-Stanacev J, Randolph EC, Robinson SL et al. 2018. Gene transcription ontogeny of hypothalamic-pituitary-thyroid axis development in early-life stage fathead minnow and zebrafish. General and Comparative Endocrinology. 266:87-100.
Vickers AE, Heale J, Sinclair JR, Morris S, Rowe JM, Fisher RL. Thyroid organotypic rat and human cultures used to investigate drug effects on thyroid function, hormone synthesis and release pathways. Toxicol Appl Pharmacol. 2012 Apr 1;260(1):81-8.
Wabukebunoti MAN, Firling CE. 1983. The prehatching development of the thyroid-gland of the fathead minnow, pimephales-promelas (rafinesque). General and Comparative Endocrinology. 49(2):320-331.
Walpita CN, Van der Geyten S, Rurangwa E, Darras VM. 2007. The effect of 3,5,3'-triiodothyronine supplementation on zebrafish (danio rerio) embryonic development and expression of iodothyronine deiodinases and thyroid hormone receptors. Gen Comp Endocrinol. 152(2-3):206-214.
Walter KM, Miller GW, Chen XP, Yaghoobi B, Puschner B, Lein PJ. 2019. Effects of thyroid hormone disruption on the ontogenetic expression of thyroid hormone signaling genes in developing zebrafish (danio rerio). General and Comparative Endocrinology. 272:20-32.
Wang JX, Shi GH, Yao JZ, Sheng N, Cui RN, Su ZB, Guo Y, Dai JY. 2020. Perfluoropolyether carboxylic acids (novel alternatives to pfoa) impair zebrafish posterior swim bladder development via thyroid hormone disruption. Environment International. 134.
Wu, Y., Beland, F. A., and Fang, J. L. (2016). Effect of triclosan, triclocarban, 2,20,4,40-tetrabromodiphenyl ether, and bisphenol a on the iodide uptake, thyroid peroxidase activity, and expression of genes involved in thyroid hormone synthesis. Toxicol. In Vitro 32, 310–319.
Zoeller, R. T., Tan, S. W., & Tyl, R. W. (2007). General background on the hypothalamic-pituitary-thyroid (HPT) axis. Critical Reviews in Toxicology, 37(1-2), 11–53.